Pathway figure: Revisiting the chlorophyll biosynthesis pathway using genome scale metabolic model of Oryza sativa japonica
Paper: Revisiting the chlorophyll biosynthesis pathway using genome scale metabolic model of Oryza sativa japonica. Ankita Chatterjee, et al. Sci Rep. 2015;5:14975. PMC4595741, F1
Candidate Homo sapiens genes, from OCR of the figure and alias matching: MT-TA, CHIA, MAL, CIT, HP

Caption: Reactions marked in red are the essential reactions (including transporters). For reactions numbered 1–15 refer online. The three compartments, i.e. chloroplast, mitochondria and the cytosol were found to be involved in chlorophyll synthesis pathway. When Rubisco oxygenase activity comes into play, the peroxisome is also involved in the process, wherein a few of the photorespiratory reactions are also found to be essential. Bold purple arrow heads indicate the reactions involved when Rubisco carboxylase and oxygenase was set at 3:1, broken purple arrows indicate peroxisomal transporters. Methyl cycle is found to be essentially linked with chlorophyll synthesis. Intermediates: 3-P-HydP, 3-P-HYDROXYPYRUVATE; 3-P-Ser, 3-PHOSPHO-SERINE; HP, Hydrogen-peroxide; OH-Pyr, Hydroxy-pyruvate; 2OG, oxoglutarate; SAM, S-AdenosylMethionine; AdoHcy, AdenosylHomoCysteine; Hcy, homocysteine; Gly, glycine; AlphaKG , Alpha-ketoglutarate/oxoglutarate; Ser, serine; PEP, phosphoenol pyruvate; OAA, oxaloacetate; Mal, malate; Glu, glutamate; Gln, glutamine; Pyr,pyruvate; THF,tetrahydrofolate; MeTHF,5,10-methylenetetrahydrofolate; 5-MeTHF,5-methyltetrahydrofolate; MET,methionine. Enzymes of methyl cycle: 1, 5,10-methylenetetrahydrofolate:glycine hydroxymethyltransferase; 2, 5,10-methylenetetrahydrofolate reductase; 3, methionine synthase; 4, S-adenosylmethionine synthetase; 5, adenosylhomocysteinase. Enzymes: GS2, chloroplastic glutamine synthetase; GS1, cytosolic glutamine synthetase. External metabolites: x_CO2- external carbon-dioxide; x_Ammonia- external ammonia. _tx indicate the transporters. Reactions marked *are the reactions found to be essential but no supporting literature is available.
